Type: protein
Organism: Homo sapiens

Targets:
1. [this protein] up-regulates Excitatory_synaptic_transmission (phenotype) (indirect). PMID 30825796, PMID 15115814
2. [this protein] up-regulates the quantity of calcium(2+) (small molecule) by relocalization. PMID 29953871

Regulator: GRIA1
Identifier: P42261
Protein name: Glutamate receptor 1